A KEGG ortholog group

Diseases
* Osteogenesis imperfecta (H00506)
* Bruck syndrome (H00514)

Functional classification
* KEGG Orthology (KO) > Brite Hierarchies > Protein families: genetic information processing > Chaperones and folding catalysts
* Enzymes > 5. Isomerases > 5.2  cis-trans-Isomerases > 5.2.1  cis-trans Isomerases (only sub-subclass identified to date) > 5.2.1.8  peptidylprolyl isomerase
* Chaperones and folding catalysts > Protein folding catalysts > Peptidyl prolyl isomerase > FKBP

This ortholog is FK506-binding protein 9/10.
KEGG ortholog K09575
Symbol: FKBP9_10
EC: 5.2.1.8

Genes in model organisms
* Homo sapiens (human): FKBP9, FKBP10
* Mus musculus (house mouse): Fkbp10, Fkbp9
* Caenorhabditis elegans (nematode): fkb-3, fkb-5
* Rattus norvegicus (rat): Fkbp9, Fkbp10
* Danio rerio (zebrafish): fkbp10b, fkbp9, fkbp10a

Cross-references
* GO: 0005528

References
* Kang CB et al. FKBP family proteins: immunophilins with versatile biological functions. Neurosignals 16:318-25 (2008) doi:10.1159/000123041
* Shadidy M et al. Biochemical analysis of mouse FKBP60, a novel member of the FKPB family. Biochim Biophys Acta 1446:295-307 (1999) doi:10.1016/s0167-4781(99)00080-9
* Simek SL et al. Sequence and localization of a novel FK506-binding protein to mouse chromosome 11. Genomics 18:407-9 (1993) PMID:7507077
